Organism: Homo sapiens
EC: 3.1.3.25, 3.1.3.94
Location: Cytoplasm
General function: Involved in inositol or phosphatidylinositol phosphatase activity
Specific function: Responsible for the provision of inositol required for synthesis of phosphatidylinositol and polyphosphoinositides and has been implicated as the pharmacological target for lithium action in brain. Can use myo-inositol monophosphates, myo-inositol 1,3-diphosphate, myo-inositol 1,4-diphosphate, scyllo-inositol-phosphate, glucose-1-phosphate, glucose-6-phosphate, fructose-1-phosphate, beta-glycerophosphate, and 2'-AMP as substrates.
Domains: Inositol_P (PF00459)

Reactions:
Myo-inositol phosphate + Water = myo-Inositol + Phosphate (experimental data)
reaction R01185 (experimental data)
reaction R01186 (experimental data)
reaction R01187 (experimental data)

Pathways:
Inositol phosphate metabolism (map00562); Inositol phosphate metabolism (map00562); Inositol Phosphate Metabolism (SMP00462); myo-inositol biosynthesis; Phosphatidylinositol signaling system (map04070)

Associated metabolites:
D-myo-Inositol 4-phosphate; myo-Inositol; myo-Inositol 1-phosphate; D-myo-Inositol 3-phosphate; Magnesium; Lithium (PMID 16874097, 16965760, 17068342, 17158747, 17251911); Phosphate; Water; myo-Inositol 6-phosphate

Gene Ontology:
Biological process: response to lithium ion; signal transduction; phosphatidylinositol phosphorylation; phosphatidylinositol biosynthetic process; inositol biosynthetic process; inositol phosphate dephosphorylation
Cellular component: mitochondrion; nucleus; axon; neuronal cell body
Function: hydrolase activity, acting on ester bonds; catalytic activity; hydrolase activity; phosphoric ester hydrolase activity; phosphatase activity; inositol or phosphatidylinositol phosphatase activity
Molecular function: metal ion binding; inositol monophosphate 1-phosphatase activity; inositol monophosphate 3-phosphatase activity; inositol monophosphate 4-phosphatase activity

References:
PMID 14702039, PMID 15489334, PMID 1377913, PMID 9339367, PMID 17068342, PMID 1332026, PMID 8068621, PMID 8718889

Protein: Inositol monophosphatase 1 (gene IMPA1, UniProt P29218, HMDBP00863, locus 8q21.13-q21.3); also called IMP 1, IMPase 1, Inositol-1(or 4)-monophosphatase 1, Lithium-sensitive myo-inositol monophosphatase A1